A mathematical model

Compartments: compartment (size 1) NCIT:C94498

Species
- x_PCC: initial 1e+09; EFO:0002966
- y_PSC: initial 5.6e+06
- z_Effector_Cells: initial 1.9e+08; NCIT:C28241
- w_TPC: initial 50000; UniProt B5MCZ3; UniProt Q49IL8; NCIT:C20464
- v_TSC: initial 9.4; UniProt Q14609; NCIT:C20464
- R_siRNA: initial 1; NCIT:C2191

Reactions
1. PCC_Tumor_Growth: (nothing) => x_PCC
   modifier: y_PSC (raises the rate)
   rate = compartment * Function_for_PCC_Tumor_Growth(r_1, beta_1, y_PSC, x_PCC, b_1)
   GO:0008283
2. PCC_Tumor_Killing: x_PCC => (nothing)
   modifiers: z_Effector_Cells (raises the rate), w_TPC (lowers the rate)
   rate = compartment * Function_for_PCC_Tumor_Killing(delta_1, x_PCC, z_Effector_Cells, m_1, w_TPC)
   GO:0002418
3. PSC_Tumor_Growth: (nothing) => y_PSC
   modifier: w_TPC (raises the rate)
   rate = compartment * Function_for_PSC_Tumor_Growth(r_2, beta_2, w_TPC, k_2, y_PSC, b_2)
   GO:0008283
4. PSC_Natural_Death: y_PSC => (nothing)
   rate = compartment * mu_2 * y_PSC
   GO:0008219
5. Effector_Cells_Production: (nothing) => z_Effector_Cells
   modifiers: v_TSC (raises the rate), w_TPC (lowers the rate)
   rate = compartment * Function_for_Effector_Cells_Production(beta_3, z_Effector_Cells, v_TSC, k_3, m_3, w_TPC)
   GO:0008283
6. Effector_Cells_Apoptosis: z_Effector_Cells => (nothing)
   rate = compartment * mu_3 * z_Effector_Cells
   NCIT:C17557
7. Effector_Cells_Production_Constant: (nothing) => z_Effector_Cells
   rate = compartment * Constant_flux__irreversible(r_3)
   GO:0008283
8. TPC_Production: (nothing) => w_TPC
   modifiers: x_PCC, z_Effector_Cells
   rate = compartment * Constant_flux__irreversible(v)
   with v = 0.1
   GO:0001816
9. TPC_Decay: w_TPC => (nothing)
   rate = compartment * mu_4 * w_TPC
10. TPC_Production_PSC: (nothing) => w_TPC
   modifiers: x_PCC (raises the rate), y_PSC (raises the rate), v_TSC
   rate = compartment * Function_for_TPC_Production_PSC(r_4, x_PCC, y_PSC, m_4, v_TSC)
   GO:0001816
11. TSC_Production: (nothing) => v_TSC
   modifiers: x_PCC (raises the rate), z_Effector_Cells (raises the rate)
   rate = compartment * Function_for_TSC_Production(beta_5, x_PCC, z_Effector_Cells, k_5)
   GO:0001816
12. TSC_Decay: v_TSC => (nothing)
   rate = compartment * mu_5 * v_TSC
13. siRNA_Decay: R_siRNA => (nothing)
   rate = compartment * mu_6 * R_siRNA
14. siRNA_Dose: (nothing) => R_siRNA
   rate = compartment * Constant_flux__irreversible(D_0)
   NCIT:C28160

Functions
- Constant_flux__irreversible(v) = v
- Function_for_TSC_Production(beta_5, x, z, k_5) = beta_5 * x * z / (k_5 + x)
- Function_for_TPC_Production_PSC(r_4, x, y, m_4, v) = r_4 * x * y / (m_4 + v)
- Function_for_PSC_Tumor_Growth(r_2, beta_2, w, k_2, y, b_2) = (r_2 + beta_2 * w / (k_2 + w)) * y * (1 - b_2 * y)
- Function_for_PCC_Tumor_Killing(delta_1, x, z, m_1, w) = delta_1 * x * z / (m_1 + w)
- Function_for_Effector_Cells_Production(beta_3, z, v, k_3, m_3, w) = beta_3 * z * v / ((k_3 + v) * (m_3 + w))
- Function_for_PCC_Tumor_Growth(r_1, beta_1, y, x, b_1) = (r_1 + beta_1 * y) * x * (1 - b_1 * x)

Parameters
r_1 = 0.0195; b_1 = 1.02e-11; beta_1 = 1.7857e-12; m_1 = 1e+09; delta_1 = 0.96; r_2 = 0.00195; beta_2 = 0.125; k_2 = 5.6e+10; b_2 = 1.7857e-09; mu_2 = 0.015; beta_3 = 124.5; k_3 = 2e+10
m_3 = 1e+06; r_3 = 3500; mu_3 = 0.02; beta_4 = 5.85; k_4 = 1e+06; mu_4 = 0.034; r_4 = 12500; m_4 = 8.9e+10; beta_5 = 7.3; k_5 = 1e+06; mu_5 = 0.034; D_0 = 5e+10
p = 0.9; k = 1; mu_6 = 0.66

This is Hu2019 - Modeling Pancreatic Cancer Dynamics with Immunotherapy (BioModels BIOMD0000000792).

Publication: PMID 30843136, doi:10.1142/S021833901750005X
Annotated as: GO:0002418

This is a mathematical model of pancreatic cancer that includes descriptions of pancreatic cancer cells, pancreatic stellate cells, effector cells and tumor-promoting and tumor-suppressing cytokines to investigate the effects of immunotherapies on patient survival.